Organism: Oryctolagus cuniculus
Source: PhosphoSitePlus kinase-substrate dataset
Notation: residue and position, then seven residues on each side, with modifiable residues in lower case

Substrates (4):
- EIF2S2 (eukaryotic translation initiation factor 2 subunit beta): S218 RVGTKKTsFVNFTDI in eIF-5_eIF-2B (in vitro, rat kinase)
- PHKG1 (phosphorylase kinase catalytic subunit gamma 1): S82 VDILRKVsGHPNIIQ in Pkinase (in vitro, rat kinase)
- PPP1R3A (protein phosphatase 1 regulatory subunit 3A): S48 PQPSRRGsESSEEVY (in vitro, mouse kinase)
- TPH1 (tryptophan hydroxylase 1): S58 RKSKRRNsEFEIFVD (in vitro, mouse kinase)

Kinase: Prkaca (protein kinase cAMP-activated catalytic subunit alpha)
